Automatic matches of the figure's words to Homo sapiens gene names (unchecked): PTEN, MTOR, TSC2, TSC1, RPS6

Caption: PI3K/Akt /mTOR pathway
Paper: Hope and challenge: Precision medicine in bladder cancer. Hongwei Su, et al. Cancer Med. 2019 Apr;8(4):1806-1816. PMC6488142, Figure 1
Pathway figure: PI3K/Akt /mTOR pathway
